Gonadotropins, Equine
Homo sapiens, Comparative Toxicogenomics Database, MeSH D006064

Interactions in context:
- Finasteride promotes the reaction [[Gonadotropins, Equine co-treated with CGB3 protein] results in increased abundance of Progesterone] (PMID 20437568)
- [Gonadotropins, Equine co-treated with CGB3 protein] results in increased abundance of Progesterone (PMID 20437568)
- [Gonadotropins, Equine co-treated with Chorionic Gonadotropin] results in increased expression of CYP17A1 mRNA (PMID 28648634)
- bisphenol A promotes the reaction [[Gonadotropins, Equine co-treated with Chorionic Gonadotropin] results in increased expression of FSHR mRNA] (PMID 28648634)
- [Gonadotropins, Equine co-treated with Chorionic Gonadotropin] results in increased expression of FSHR mRNA (PMID 28648634)
- bisphenol A inhibits the reaction [[Gonadotropins, Equine co-treated with Chorionic Gonadotropin] results in increased expression of LHCGR mRNA] (PMID 28648634)
- [Gonadotropins, Equine co-treated with Chorionic Gonadotropin] results in increased expression of LHCGR mRNA (PMID 28648634)

Effects on cell and tissue processes:
- [Gonadotropins, Equine co-treated with Chorionic Gonadotropin co-treated with bisphenol A] results in increased ovarian follicle atresia, in Ovary (PMID 28648634)
- [Gonadotropins, Equine co-treated with Chorionic Gonadotropin co-treated with bisphenol A] results in increased positive regulation of estradiol secretion, in Serum (PMID 28648634)
